One subsystem of Ankrah2021 - Genome scale metabolic model of Drosophila gut microbe Acetobacter pomorum (BioModels MODEL2002040003), a genome-scale metabolic model of Acetobacter pomorum: 7 reactions and 7 genes.

1. 5 formethyltetrahydrofolate cyclo ligase, EC 6.3.3.2
   5-Formyltetrahydrofolate + ATP -> ADP + 5,10-Methenyltetrahydrofolate + Phosphate  (cytoplasm)
   Genes: ApDm4_1767
   Note: mthfs/fau/ygfA

2. Methenyltetrahydrofolate cyclohydrolase, EC 6.3.4.3, 3.5.4.9, 1.5.1.5
   H2O + 5,10-Methenyltetrahydrofolate <-> 10-Formyltetrahydrofolate + H+  (cytoplasm)
   Genes: ApDm4_1737

3. Formyltetrahydrofolate deformylase, EC 3.5.1.10
   10-Formyltetrahydrofolate + H2O -> Formate + H+ + 5,6,7,8-Tetrahydrofolate  (cytoplasm)
   Genes: ApDm4_2759

4. Glycine Cleavage System, EC 2.1.2.10
   Glycine + NAD+ + 5,6,7,8-Tetrahydrofolate -> CO2 + 5,10-Methylenetetrahydrofolate + NADH + Ammonium  (cytoplasm)
   Genes: ApDm4_1293 and ApDm4_1294 and ApDm4_1295

5. 5 10 methylenetetrahydrofolatereductase  NADPH, EC 1.5.1.20
   2 H+ + 5,10-Methylenetetrahydrofolate + NADPH -> 5-Methyltetrahydrofolate + NADP+  (cytoplasm)
   Genes: ApDm4_1164

6. 5,10-methylenetetrahydrofolate reductase (NADH), EC 1.5.1.20
   2 H+ + 5,10-Methylenetetrahydrofolate + NADH -> 5-Methyltetrahydrofolate + NAD+  (cytoplasm)
   Genes: ApDm4_1164

7. Methylenetetrahydrofolate dehydrogenase (NADP), EC 3.5.4.9, 1.5.1.5
   5,10-Methylenetetrahydrofolate + NADP+ <-> 5,10-Methenyltetrahydrofolate + NADPH  (cytoplasm)
   Genes: ApDm4_1737

Genes: ApDm4_1164, ApDm4_1737, ApDm4_1767, ApDm4_1293, ApDm4_1294, ApDm4_1295, ApDm4_2759

Subsystem: One carbon pool by folate